Pathway figure: Human molecular mechanisms of lumbar disc degeneration: A scoping review
Paper: Human molecular mechanisms of lumbar disc degeneration: A scoping review. Abby P. Chiu, et al. Spine Open. 2025 Dec;1(2). PMC12826677, F2
Automatic matches of the figure's words to Homo sapiens gene names (unchecked): PC, LPCAT1, JUN, TF, MYD88, NLRP3, TLR9, SIRT1, YAP1, FSTL1, TRIM21, BRD4, PIEZO1, IGFBP5

Caption: Overview of human molecular mechanisms of lumbar disc degeneration identified in the included studies of this scoping review, including metabolic dysregulation, programmed cell death, proinflammatory cytokines, regulatory proteins as epigenetic, posttranscriptional/translational regulators, and signaling pathway mediators, as well as ncRNA networks
